Reaction: (7Z,10Z,13Z,16Z)-docosatetraenoate (MNXM1108185) + H(+) (MNXM1) + cholesterol (MNXM726122) = CE(22:4(7Z,10Z,13Z,16Z)) (MNXM736470) + H2O (WATER)
Mass and charge balanced.
Compounds:
- (7Z,10Z,13Z,16Z)-docosatetraenoate (MNXM1108185; chebi:77225), C22H35O2, charge -1, SMILES CCCCC/C=C\C/C=C\C/C=C\C/C=C\CCCCCC(=O)[O-]
- H(+) (MNXM1; mnx:PROTON), H, charge 1, SMILES [H+]
- cholesterol (MNXM726122; chebi:16113), C27H46O, charge 0, SMILES CC(C)CCC[C@@H](C)[C@H]1CC[C@H]2[C@@H]3CC=C4C[C@@H](O)CC[C@]4(C)[C@H]3CC[C@]12C
- CE(22:4(7Z,10Z,13Z,16Z)) (MNXM736470; chebi:142698), C49H80O2, charge 0, SMILES CCCCC/C=C\C/C=C\C/C=C\C/C=C\CCCCCC(=O)O[C@H]1CC[C@@]2(C)C(=CC[C@H]3[C@@H]4CC[C@H]([C@H](C)CCCC(C)C)[C@@]4(C)CC[C@@H]32)C1
- H2O (WATER; mnx:WATER), H2O, charge 0, SMILES [H]O[H]

The same reaction in each source database:
- BiGG: H+ + Chsterol c + Adrenic acid = H2O H2O + Cholest-5-En-3Beta-Yl (7Z,10Z,13Z,16Z-Docosatetraenoate)

Names: Steryl-Ester Acylhydrolase

Source identifiers: BiGG HMR_3736
MetaNetX MNXR158807
